Reaction: Cytosine + 2'-Deoxycytidine <-> Cytosine + 2'-Deoxycytidine (SABIO-RK)

Lactobacillus helveticus: nucleoside deoxyribosyltransferase (EC 2.4.2.6), ptd (Q8RLY5). Source: Deoxyribosyl transfer catalysis with trans-N-deoxyribosylase. Kinetic study of purine(pyrimidine) to pyrimidine(purine) trans-N-deoxyribosylase (PMID 1082813).
  2'-Deoxycytidine + Cytosine => Cytosine + 2'-Deoxycytidine; rate law Ping Pong Bi Bi; pH 6, 40 °C; Vmax 0.0015 mol s^-1 g^-1, Km(2'-Deoxycytidine) 9.5e-05 M, concentration(unknown compound) 1e-05 mg/ml, concentration(Cytosine) 0 to 0.0004 M, Km(Cytosine) 0.00017 M, concentration(2'-Deoxycytidine) 0 to 0.0004 M